EC 2.1.1.167: 27S pre-rRNA (guanosine2922-2'-O)-methyltransferase (BRENDA)
Reaction: S-adenosyl-L-methionine + guanosine2922 in 27S pre-rRNA = S-adenosyl-L-homocysteine + 2'-O-methylguanosine2922 in 27S pre-rRNA
Class: Transferases > Transferring one-carbon groups > Methyltransferases
Synonyms: Spb1p

Protein:
- Saccharomyces cerevisiae [Lapeyre 2004]
- SPB1 (P25582); Saccharomyces cerevisiae [Pintard 2000, Bonnerot 2003, Kressler 1999]

Natural substrates and products:
- Spb1p is required for proper assembly of pre-ribosomal particles during the biogenesis of 60S ribosomal subunits; Saccharomyces cerevisiae [Kressler 1999]
- S-adenosyl-L-methionine + guanosine2922 in 27S pre-rRNA -> S-adenosyl-L-homocysteine + 2'-O-methylguanosine2922 in 27S pre-rRNA (Spb1p is a site-specific 2'-O-ribose RNA MTase that catalyzes the formation of Gm2922, a universally conserved position of the catalytic center of the ribosome that is essential for translation. The enzyme is required for proper assembly of pre-ribosomal particles during the biogenesis of the 60S ribosomal subunit. Specifically methylates the guanosine in position 2922 of the 25S rRNA at the stage of 27S pre-rRNA maturation. Methylates also the uridine in position 2921 in the absence of methylation of this residue guided by snoRNA snR52 at the stage of 35S pre-rRNA maturation. 2'-O-methylguanosine2922 appears at a late processing stage, during the maturation of the 27S pre-rRNA); Saccharomyces cerevisiae [Lapeyre 2004]
- S-adenosyl-L-methionine + uridine2918 in 25S rRNA -> S-adenosyl-L-homocysteine + 2'-O-methyluridine2918 in 25S rRNA (the enzyme is required for proper assembly of pre-ribosomal particles during the biogenesis of the 60S ribosomal subunit. Specifically methylates the guanosine in position 2922 of the 25S rRNA at the stage of 27S pre-rRNA maturation. Methylates also the uridine in position 2921 in the absence of methylation of this residue guided by snoRNA snR52 at the stage of 35S pre-rRNA maturation); Saccharomyces cerevisiae [Bonnerot 2003, Lapeyre 2004]

Substrates and products:
- a point mutation in the Ado-Met binding site of Spb1p affects cell growth but does not abolish methylation of U2918. When this mutation is combined with disruption of snR52 cell growth is severely impaired and U2918 is no longer methylated. In vitro, Spb1p is able to methylate U2918 on 60S subunits. For this methylation two mechanisms coexist: a site-specific methyltransferase (Spb1p) and a snoRNA-dependent mechanism; Saccharomyces cerevisiae [Bonnerot 2003]
- S-adenosyl-L-methionine + uridine2918 in 25S rRNA -> S-adenosyl-L-homocysteine + 2'-O-methyluridine2918 in 25S rRNA (no methylation of uridine2791); Saccharomyces cerevisiae [Bonnerot 2003]

Cofactors:
- S-adenosyl-L-methionine (Spb1p possesses a putative S-adenosyl-L-methionine-binding domain, which is common to the S-adenosyl-L-methionine-dependent methyltransferases); Saccharomyces cerevisiae [Pintard 2000]

Function:
- malfunction (a point mutation in the Ado-Met binding site of Spb1p affects cell growth but does not abolish methylation of U2918. When this mutation is combined with disruption of snR52 cell growth is severely impaired and U2918 is no longer methylated. In vitro, Spb1p is able to methylate U2918 on 60S subunits. For this methylation two mechanisms coexist: a site-specific methyltransferase (Spb1p) and a snoRNA-dependent mechanism); Saccharomyces cerevisiae [Bonnerot 2003]
- malfunction (in an spb1-2 strain grown at the restrictive temperature, processing of the 27S prerRNA into mature 25S rRNA and 5.8S is completely abolished and production of mature 18S is reduced, while the abnormal 23S species is accumulated); Saccharomyces cerevisiae [Pintard 2000]

Localisation:
- nucleolus; Saccharomyces cerevisiae [Pintard 2000, Kressler 1999]

Variants:
- a point mutation in the Ado-Met binding site of Spb1p affects cell growth but does not abolish methylation of U2918. When this mutation is combined with disruption of snR52 cell growth is severely impaired and U2918 is no longer methylated. In vitro, Spb1p is able to methylate U2918 on 60S subunits. For this methylation two mechanisms coexist: a site-specific methyltransferase (Spb1p) and a snoRNA-dependent mechanism; Saccharomyces cerevisiae [Bonnerot 2003]
- D52A (when the mutant protein is the sole source of Spb1p in the cell (strain YBL4637), it leads to a severe growth defect with a generation time of about 300 min. No formation of 2'-O-methylguanosine2922); Saccharomyces cerevisiae [Lapeyre 2004]

Subunits:
- x * 96500, calculated from sequence; Saccharomyces cerevisiae [Pintard 2000]

Molecular weight:
- 96500 Da (calculated from sequence); Saccharomyces cerevisiae [Pintard 2000]

Names used:
- Spb1p; Saccharomyces cerevisiae [Pintard 2000, Lapeyre 2004]

References:
[Pintard 2000] Pintard, L.; Kressler, D.; Lapeyre, B. Spb1p is a yeast nucleolar protein associated with Nop1p and Nop58p that is able to bind S-adenosyl-L-methionine in vitro (2000), Mol. Cell. Biol., 20, 1370-1381.
[Bonnerot 2003] Bonnerot, C.; Pintard, L.; Lutfalla, G. Functional redundancy of Spb1p and a snR52-dependent mechanism for the 2'-O-ribose methylation of a conserved rRNA position in yeast (2003), Mol. Cell, 12, 1309-1315.
[Lapeyre 2004] Lapeyre, B.; Purushothaman, S.K. Spb1p-directed formation of Gm2922 in the ribosome catalytic center occurs at a late processing stage (2004), Mol. Cell, 16, 663-669.
[Kressler 1999] Kressler, D.; Rojo, M.; Linder P.; Cruz, J. Spb1p is a putative methyltransferase required for 60S ribosomal subunit biogenesis in Saccharomyces cerevisiae (1999), Nucleic Acids Res., 27, 4598-4608.